# Enteritis due to Norovirus
KEGG disease H01323
Category: Viral infectious disease

Enteritis due to Norovirus is a major nonbacterial gastroenteritis worldwide. Norovirus is one of five genera of the family Caliciviridae of +ssRNA viruses. Human norovirus, previously known as Norwalk virus, was first identified during an outbreak of gastroenteritis in Norwalk, Ohio, USA.  Noroviruses are currently categorized into at least seven genogroups (GI-GVII) that are further divided into more than 40 genotypes. Genogroup GI, GII, and GIV viruses infect humans. Human Noroviruses are primarily transmitted by the fecal-oral route, either by person-to-person contact, or by ingestion of contaminated food or water. Moreover, they significantly contribute to foodborne diseases.

## Pathogens
  Norovirus

## Classification
  Human diseases in ICD-11 classification > 01 Certain infectious or parasitic diseases > Gastroenteritis or colitis of infectious origin > Viral intestinal infections > 1A23  Enteritis due to Norovirus
  Genome-based classification of infectious diseases > Viral infections > Infections caused by +ssRNA viruses

## Cross-references
  ICD-11: 1A23
  ICD-10: A08.1
  MedlinePlus: 000252

## References
  Robilotti E et al. Norovirus. Clin Microbiol Rev 28:134-64 (2015) doi:10.1128/CMR.00075-14
  Villabruna N et al. Animals as Reservoir for Human Norovirus. Viruses 11:E478 (2019) doi:10.3390/v11050478
  Kirsten Mattison et al. Human noroviruses in swine and cattle. Emerg Infect Dis 13:1184-8 (2007) doi:10.3201/eid1308.070005
